BioModels BIOMD0000000059: Fridlyand2003_Calcium_flux

Organism: Mus musculus
Publication: PMID 12644446
Annotated as: KEGG map04020, GO:0050848, GO:0050796

The model reproduces block A of Fig 5 and also Fig 3 (without the inclusion of Tg action). The model was successfully tested on MathSBML

Compartments: cytoplasm (size 7.64e-13) GO:0005737; endoplasmic reticulum (size 2.8e-13) GO:0005783

Species
- Cytosolic Calcium: symbol Ca_cyt; in cytoplasm; initial 0.085; CHEBI:29108; KEGG C00076
- ER Calcium: symbol Ca_er; in endoplasmic reticulum; initial 22.8; CHEBI:29108; KEGG C00076
- Cytosolic IP3: symbol IP3_cyt; in cytoplasm; initial 0.33; CHEBI:16595; KEGG C01245
- Cytosolic Sodium: symbol Na_cyt; in cytoplasm; initial 9858; CHEBI:29101; KEGG C01330
- Cytosolic ATP: symbol ATP_cyt; in cytoplasm; initial 932.1; CHEBI:15422; KEGG C00002
- Cytosolic ADP: symbol ADP_cyt; in cytoplasm; initial 3067.9; CHEBI:16761; KEGG C00008

Reactions
1. Calcium_cyt_Ivca: (nothing) => Cytosolic Calcium
   rate = fi * (-I_Vca) / (2 * F)
   GO:0005245
2. Calcium_cyt_Inaca: (nothing) => Cytosolic Calcium
   rate = fi * 2 * I_NaCa / (2 * F)
   GO:0005432
3. Calcium_cyt_Icapump: Cytosolic Calcium => (nothing)
   rate = fi * 2 * I_CaPump / (2 * F)
   EC 3.6.3.8, GO:0005388, GO:0005524
4. Calcium_cyt_Jerp: 0.01 Cytosolic Calcium => 0.03 ER Calcium
   rate = Cytoplasm * Jerp
   EC 3.6.3.8, GO:0005388, GO:0005524
5. Calcium_cyt_Jout: 0.03 ER Calcium => 0.01 Cytosolic Calcium
   rate = Jout
   GO:0007204, GO:0005220
6. Calcium_cyt_sequestration: Cytosolic Calcium => (nothing)
   rate = Cytoplasm * ksg * Ca_cyt
   GO:0051208
7. IP3_synthesis: (nothing) => Cytosolic IP3
   modifier: Cytosolic Calcium (raises the rate)
   rate = Cytoplasm * kip * Ca_cyt^2 / (Ca_cyt^2 + Kipca^2)
   EC 3.1.4.11, GO:0004435
8. IP3_degradation: Cytosolic IP3 => (nothing)
   rate = Cytoplasm * kdip * IP3_cyt
9. Na_Inaca: Cytosolic Sodium => (nothing)
   rate = 3 * I_NaCa / F
   GO:0005432
10. Na_Inak: Cytosolic Sodium => (nothing)
   rate = 3 * I_NaK / F
   EC 3.6.3.9, GO:0005391
11. Na_Ina: (nothing) => Cytosolic Sodium
   rate = (-I_Na) / F
   GO:0005248
12. Na_Icran: (nothing) => Cytosolic Sodium
   rate = (-I_CRAN) / F
   GO:0005227
13. ATP_production: (nothing) => Cytosolic ATP
   modifier: Cytosolic ADP (raises the rate)
   rate = Cytoplasm * kadp * ADP_cyt
   GO:0006754
14. ATP_NaKATPase: Cytosolic ATP => (nothing)
   rate = I_NaK / F
   EC 3.6.3.9, GO:0005391
15. ATP_Capump: Cytosolic ATP => (nothing)
   rate = I_CaPump / F
   EC 3.6.3.8, GO:0005388
16. ATP_Jerp: Cytosolic ATP => (nothing)
   rate = Cytoplasm * Jerp / 2
   EC 3.6.3.8, GO:0005388
17. ATP_Ca_dependent_consumption: Cytosolic ATP => (nothing)
   modifier: Cytosolic Calcium (raises the rate)
   rate = Cytoplasm * katpca * Ca_cyt * ATP_cyt
   GO:0030899
18. ATP_consumption: Cytosolic ATP => (nothing)
   rate = Cytoplasm * katp * ATP_cyt
   GO:0006200

Rules and equations
- ADP_cyt = 4000 - ATP_cyt
- Vca = TV / 2 * ln(Ca_ec / Ca_cyt)
- Vk = TV * ln(K_ec / K_cyt)
- Vna = TV * ln(Na_ec / Na_cyt)
- Vnaca = TV * (3 * ln(Na_ec / Na_cyt) - ln(Ca_ec / Ca_cyt))
- pvca = 1 / (1 + exp((Vcah - V) / Kcah))
- f_CRAN = (-gm_CRAN) / (1 + exp((Ca_er - Kcar) / 3))
- p_CRAN = V - V_CRAN
- pna = 1 / (1 + exp((104 + V) / 8))
- f_5 = f5_ast * exp(V / (2 * TV))
- b_5 = b5_ast * exp((-V) / (2 * TV))
- F1 = f_1 * Na_cyt^3
- F4 = f_4 * K_ec^2
- F5 = f_5 * ATP_cyt
- B2 = b_2 * ADP_cyt
- B3 = b_3 * Na_ec^3
- B4 = b_4 * P
- B6 = b_6 * Ksup^2
- D = f_2 * f_3 * F4 * F5 * f_6 + b_1 * f_3 * F4 * F5 * f_6 + b_1 * B2 * F4 * F5 * f_6 + b_1 * B2 * B3 * F5 * f_6 + b_1 * B2 * B3 * B4 * f_6 + b_1 * B2 * B3 * B4 * b_5
- f_Ca = Ca_cyt^4 / (Ca_cyt^4 + Kkca^4)
- Okatp = (0.08 * (1 + 0.33 * ADP_cyt / Kdd) + 0.89 * (0.165 * ADP_cyt / Kdd)^2) / ((1 + 0.165 * ADP_cyt / Kdd)^2 * (1 + 0.135 * ADP_cyt / Ktd + 0.05 * ATP_cyt / Ktt))
- n_infinity = 1 / (1 + exp((Vn - V) / Sn))
- tau_n = c / (exp((V - Vtau) / a) + exp((Vtau - V) / b))
- I_Vca = gmvca * pvca * (V - Vca)
- I_CaPump = Pmcap * Ca_cyt^2 / (Kcap^2 + Ca_cyt^2)
- I_NaCa = gnaca * Ca_cyt^5 * (V - Vnaca) / (Ca_cyt^5 + Knaca^5)
- I_CRAN = f_CRAN * p_CRAN * (V - Vna)
- I_Na = gmna * pna * (V - Vna)
- I_NaK = Pnak * (F1 * f_2 * f_3 * F4 * F5 * f_6 - b_1 * B2 * B3 * B4 * b_5 * B6) / D
- I_KDr = gmKDr * n * (V - Vk)
- I_KCa = gmkca * f_Ca * (V - Vk)
- I_KATP = gmkatp * Okatp * (V - Vk)
- Jerp = Pcaer * Ca_cyt^2 / (Ca_cyt^2 + Kcarp^2)
- O_infinity = Ca_cyt * IP3_cyt^3 / ((Ca_cyt + Krca) * (IP3_cyt^3 + Kip3^3))
- Jout = (Pleak + Pip3 * O_infinity) * (Ca_er - Ca_cyt)
- d(n)/dt = (n_infinity - n) / tau_n
- d(V)/dt = (0 - (I_Vca + I_CaPump + I_NaCa + I_CRAN + I_Na + I_NaK + I_KDr + I_KCa + I_KATP)) / Cm

Parameters
n = 0.00123; V = -60.9 Voltage; TV = 26.73 Voltage; Ca_ec = 2600 Concentration; K_ec = 8000 Concentration; K_cyt = 132400 Concentration; Na_ec = 140000 Concentration; Vcah = -19 Voltage; Kcah = 9.5 Voltage; gm_CRAN = 0.7 Conductance coefficient; Kcar = 200 Concentration; V_CRAN = 0 Voltage
f5_ast = 0.002 per concentration per time; b5_ast = 0.03 Time inverse; f_1 = 2.5e-10 per concentration cubed per time; f_4 = 1.5e-08 per Concentration square per time; b_2 = 0.0001 per concentration per time; b_3 = 1.72e-17 per concentration cubed per time; b_4 = 0.0002 per concentration per time; P = 4950 Concentration; b_6 = 6e-07 per concentration per time; Ksup = 150400 Concentration; f_2 = 10 Time inverse; f_3 = 0.172 Time inverse
f_6 = 11.5 Time inverse; b_1 = 100 Time inverse; Kkca = 0.1 Concentration; Kdd = 17 Concentration; Ktd = 26 Concentration; Ktt = 1 Concentration; Vn = -14 Voltage; Sn = 7 Voltage; c = 20 milliseconds; Vtau = -75 Voltage; a = 65 Voltage; b = 20 Voltage
gmvca = 770 Conductance; Pmcap = 2000 Current; Kcap = 0.1 Concentration; gnaca = 271 Conductance; Knaca = 0.75 Concentration; gmna = 1200 Conductance; Pnak = 600 Current; gmKDr = 3000 Conductance; gmkca = 130 Conductance; gmkatp = 24000 Conductance; Pcaer = 0.105 concentration per time; Kcarp = 0.5 Concentration
Krca = 0.077 Concentration; Kip3 = 3.2 Concentration; Pleak = 1e-16 volume per time; Pip3 = 1.2e-15 volume per time; Cm = 6158 Capacitance; fi = 0.01; F (Faraday's constant) = 9.6485e+16 Faraday constant; ksg = 0.0001 Time inverse; fer = 0.03; kip (IP3 production rate constant) = 0.0003 concentration per time; Kipca (half activation cytosolic Ca) = 0.4 Concentration; kdip (IP3 degradation rate constant) = 4e-05 Time inverse
kadp (ATP production rate constant) = 0.00037 Time inverse; katpca (Ca dependent ATP consumption) = 5e-05 per concentration per time; katp (Rate constant of ATP consumption) = 5e-05 Time inverse